pyrimidodiazepine synthase
KEGG ortholog K00310
Symbol: SE
EC: 1.5.4.1

Reactions catalysed
- Pyrimidodiazepine + Glutathione disulfide + H2O <=> 6-Pyruvoyltetrahydropterin + 2 Glutathione (R03984)

Pathways
- Glutathione metabolism (map00480)
- Folate biosynthesis (map00790)
- Metabolic pathways (map01100)

Functional classification
- Enzymes > 1. Oxidoreductases > 1.5  Acting on the CH-NH group of donors > 1.5.4  With a disulfide as acceptor > 1.5.4.1  pyrimidodiazepine synthase

Genes in model organisms
- Drosophila melanogaster (fruit fly): se

Cross-references
- GO: 0004734

References
- Kim J et al. Identification and characteristics of the structural gene for the Drosophila eye colour mutant sepia, encoding PDA synthase, a member of the omega class glutathione S-transferases. Biochem J 398:451-60 (2006) doi:10.1042/BJ20060424
